Reaction: Glyceric acid 1,3-biphosphate (MNXM1364465) + (R)-ADP-beta-S (MNXM165335) = (R)-ATP-beta-S (MNXM165342) + (2R)-3-phosphoglycerate (MNXM727604)
Not balanced or not checked.
Compounds:
- Glyceric acid 1,3-biphosphate (MNXM1364465; chebi:89363), C3H8O10P2, charge 0, SMILES O=C(OP(=O)(O)O)C(O)COP(=O)(O)O
- (R)-ADP-beta-S (MNXM165335; sabiorkM:23763)
- (R)-ATP-beta-S (MNXM165342; sabiorkM:23765)
- (2R)-3-phosphoglycerate (MNXM727604; chebi:58272), C3H4O7P, charge -3, SMILES O=C([O-])[C@H](O)COP(=O)([O-])[O-]

The same reaction in each source database:
- SABIO-RK: Glycerate 3-phosphate + (R)-ATP-beta-S = Glycerate 1,3-bisphosphate + (R)-ADP-beta-S

Names: phosphoglycerate kinase
EC numbers: 2.7.2.3 (phosphoglycerate kinase)
Source identifiers: SABIO-RK 9708
MetaNetX MNXR144486
